Organism: Arabidopsis thaliana
Source: AraCyc PMN 17

Reactions in order:
1. a methyl-esterified homogalacturonan => methanol + D-galactopyranuronate + 4-deoxy-L-threo-hex-4-enopyranuronate
   no enzyme is linked to this step in the database

Genes (77): PME3, PME2, PPME1, QRT1, AT3G60730, PME5, AT5G07410, AT4G03930, AT5G61680, AT3G10720, AT1G11370, AT5G19730, AT5G04970, AT5G27870, AT5G07430, AT5G07420, AT3G27980, AT1G05310, PMEPCRA, PMEPCRF, AT3G49220, QRT3, AT1G80140, AT4G18180, AT5G27530, AT1G70500, AT2G43890, AT4G35670, AT1G56710, AT2G33160, AT5G48140, AT1G05650, AT1G17150, AT5G39910, AT4G20040, AT1G10640, QRT2, AT1G48100, AT1G02460, AT5G44840, AT5G44830, AT2G43880, AT1G80170, AT5G14650, AT4G01890, ADPG1, AT5G17200, AT3G07830, AT1G23460, AT2G43860, AT1G05660, AT4G32375, AT3G15720, AT1G65570, AT3G07820, AT2G43870, AT1G60590, AT1G78400, AT3G07840, AT4G32370, AT4G32380, AT3G26610, PGAZAT, AT1G43080, AT2G40310, AT2G15460, AT1G43100, PGA4, AT3G14040, AT3G07850, AT4G13760, AT2G26620, AT2G15450, AT1G43090, AT2G15470, AT3G59850, AT1G33590

This is the pathway pectin degradation III

Identifier: PWY-1081
Pathway class: Glycan Pathways; Pectin Degradation
References: PMID 11554482, 11943159, 9625687, 1392611, 9767082, 8433375, 19144526, 9195887, 25610636, 8605979

Summary:
Supporting evidence for this pathway in Arabidopsis thaliana col: This pathway is on the list of Ubiquitous Plant Pathways (UPP) that was generated for the COMET project, which includes pathways that are thought to be present in all or most land plants. All UPP pathways are automatically imported into databases regardless of Pathologic predictions. Summary from MetaCyc: Background Homogalacturonan (HGA) is a polysaccharide consisting of α-1,4-linked D-galacturonate units. HGA accounts for up to 60% of the pectin found in primary cell walls of all plants. Many of the carboxyl groups of HGA in pectin are methyl-esterified at position 6. The regions of pectin with an HGA backbone are called "smooth" regions, as opposed to the "hairy" regions, which consist of a xylogalacturonan or rhamnogalacturonan type I backbones. Degradation of HGA occurs under two rather different situations. In the first one, indigenous plant enzymes disassemble the polymer as part of normal growth and development. In the second, fungi and bacteria degrade the polymer, either as a part of pathogenic attack, or simply as part of the degradation of dead plant matter. Even though pectin is degraded for very different purposes in these two different scenarioes, the plant, fungal, and bacterial enbzymes involved are rather similar. The enzymes that cleave the main chain can be conceptually divided into hydrolases and lyases. While hydrolases release either monomers or oligomers of D-glucuronate, lyases cleave the backbone by β-elimination, resulting in the formation of a Δ4,5-unsaturated non-reducing end. Either type of enzyme can be endo-cleaving (attacking at random positions in the middle of the chain) or exo-cleaving enzyme (attacking either at, or close to, one of the ends of the molecule). Most exo-cleaving enzymes are specific for the non-reducing end. Degradation by plant enzymes The pectin network is systematically disassembled during many stages of plant development, especially those that require cell separation including fruit ripening, organ abscission, pod and anther dehiscence, and pollen grain maturation. Two key enzymes in the homogalacturonan disassembling process are EC 3.1.1.11, and EC 3.2.1.15. The pectinesterase removes the methyl groups in the form of methanol, preparing de-esterified domains of homogalacturonan [PMID 8018878, 11943159, 12033812]. The de-esterified domains are suitable substrates for the endo-polygalacturonase [PMID 6489331, 1392611, 8208850, 7972500, 8029352] and other pectinolytic enzymes such as EC 3.2.1.67 [PMID 8433375]. These de-esterified domains can also be cross-linked with calcium, resulting in gel formation that contributes to intercellular adhesion. Pectate lyases have also been documented in plants [PMID 19144526]. Plant genomes contain a large number of genes that encode pectate lyase-like proteins (26 such genes are present in the Arabidopsis genome), although they haven't been biochemically characterized yet [PMID 17447910, 12324535]. Degradation by fungi and bacteria Fungal and bacterial enzymes involved in HGA degradation include EC 3.1.1.11, EC 4.2.2.2, EC 4.2.2.9, EC 4.2.2.10, EC 3.2.1.15, EC 3.2.1.67, and EC 3.2.1.82. Many organisms have many different paralogs of a particular enzyme, each somewhat different in its preferences and serving a somewhat different role (for example, Aspergillus niger has seven different variants of EC 3.2.1.15). The combined action of these many enzymes result in an efficient degradation process. Some of the enzymes require that the backbone has little or no methyl-esterification (e.g. EC 4.2.2.2), while others require methyl-esterification for activity (e.g. EC 4.2.2.10). Pectinesterases that remove the methyl groups have been purified from both fungi [PMID 1937044, 8920970, 10677368] and bacteria [PMID 2837615, 8370537, 10872083]. A pectin molecule that has been de-esterified is called a pectate. Two types of endo-lyases that act on HGA are EC 4.2.2.10, which prefers substrates with a high degree of methylesterification, and EC 4.2.2.2, which prefers those with a low degree of esterification. A clearer distinction between these two enzyme regards their dependence on Ca2+ ions: while pectate lyases have an absolute requirement for Ca2+, pectin lyases do not require it [PMID 9195887]. Six pectin lyase genes and one pectate lyase gene have been identified in Aspergillus niger [PMID 2535502, 7788717, 11112543]. Another type of lyase, reported only from bacteria, is EC 4.2.2.9, which cleaves an unsaturated disaccharide from the non-reducing end [PMID 14188174, 10049400, 10383957]. Yet another lyase, EC 4.2.2.27, described from the fungus Aspergillus giganteus, cleaves an unsaturated monosaccharide from the non-reducing end of methyl-esterified susbstrates [PMID 25610636]. The main hydrolases that act on the HGA backbone are EC 3.2.1.15, which cleaves randomly within the pectin smooth region, forming shorter oligosaccharides [PMID 2535502, 2331322, 10675564], and EC 3.2.1.67, an exo-polygalacturonase that removes monosaccharides from the non-reducing ends of these oligosaccharides [PMID 24414660, 8856078]. Another hydrolase, reported so far only from bacteria, is EC 3.2.1.82, which cleaves disaccharides off the non-reducing end [PMID 5661621, 2168372]. No less than seven endopolygalacturonases have been characterized from Aspergillus niger. These enzymes differ in their specific activity (varying from 25 to 4,000 U/mg), sensitivity to methylation of the substrate [PMID 10092840, 10601263, 10642523, 10675564], and mode of action. Endopolygalacturonases I, A, C, and D show processive behavior [PMID 10092840, 10642523, 10675564], whereas the other three enzymes (endopolygalacturonases II, B, and E) work via a single-attack mechanism [PMID 10092840, 10642523, 10675564]. All of the endo- and exo-polygalacturonases hydrolyze the substrate via an inverting mechanism and belong to the GH28 glycoside hydrolase family [PMID 8605979].
